# SMAP1
Organism: Homo sapiens
Protein name: Stromal membrane-associated protein 1

Ligands in cell-cell communication lists:
- ARF6 (ADP-ribosylation factor 6): listed by CellTalkDB, LIANA consensus; PMID 15659652